MNXR151256: reaction in the MetaNetX namespace

Reaction: D-ribose = aldehydo-D-ribose
Mass and charge balanced.
Compounds:
- D-ribose (MNXM1108051; chebi:47013), C5H10O5, charge 0, SMILES OC[C@H]1OC(O)[C@H](O)[C@@H]1O
- aldehydo-D-ribose (MNXM732918; chebi:47014), C5H10O5, charge 0, SMILES O=C[C@H](O)[C@H](O)[C@H](O)CO

The same reaction in each source database:
- MetaCyc RXN-14882: aldehydo-D-ribose <=> D-ribofuranose
